Molybdopterin biosynthesis in Shigella boydii serotype 18 (strain CDC 3083-94 / BS512)

Class: Cofactor biosynthesis

Member: GTP 3',8-cyclase, gene moaA (SbBS512_E2571), UniProt B2TVE9, EC 4.1.99.22
  GTP + AH2 + S-adenosyl-L-methionine = (8S)-3',8-cyclo-7,8-dihydroguanosine 5'-triphosphate + 5'-deoxyadenosine + L-methionine + A + H(+) [RHEA:49576]
  Cofactors: [4Fe-4S] cluster
  Evidence for the pathway: by sequence model
Member: Cyclic pyranopterin monophosphate synthase, gene moaC (SbBS512_E2569), UniProt B2TVE7, EC 4.6.1.17
  (8S)-3',8-cyclo-7,8-dihydroguanosine 5'-triphosphate = cyclic pyranopterin phosphate + diphosphate [RHEA:49580]
  Evidence for the pathway: by sequence model
